DAD1P1 (Homo sapiens): relations recorded in Comparative Toxicogenomics Database

DAD1P1 is affected by aflatoxin B1 [PMID 27153756].